A KEGG ortholog group

## Pathways
SNARE interactions in vesicular transport (map04130)
Autophagy - animal (map04140)
Lysosome (map04142)

## Functional classification
KEGG Orthology (KO) > Brite Hierarchies > Protein families: genetic information processing > Membrane trafficking
Membrane trafficking > SNARE > Syntaxin (Qa) > Stx-sER

This ortholog is syntaxin 17.
KEGG ortholog K08491
Symbol: STX17

## Genes in model organisms
Homo sapiens (human): STX17
Mus musculus (house mouse): Stx17
Drosophila melanogaster (fruit fly): Syx17
Caenorhabditis elegans (nematode): syx-17
Rattus norvegicus (rat): Stx17
Danio rerio (zebrafish): stx17

## References
Muppirala M et al. Syntaxin 17 cycles between the ER and ERGIC and is required to maintain the architecture of ERGIC and Golgi. Biol Cell 103:333-50 (2011) doi:10.1042/BC20110006
Itakura E et al. The hairpin-type tail-anchored SNARE syntaxin 17 targets to autophagosomes for fusion with endosomes/lysosomes. Cell 151:1256-69 (2012) doi:10.1016/j.cell.2012.11.001
